MAP Kinases Pathways in Gastric Cancer
MAP Kinases Pathways in Gastric Cancer. Lucia Magnelli, et al. Int J Mol Sci. 2020 Apr;21(8):2893. PMC7215608, F3

H. pylori may act as an oncogenic factor through several pathways and via many secreted proteins. In the above reported example, it is able to induce a chronic inflammatory status through the internalization of the CagA protein by gastric epithelial cells, which in turn triggers the upregulation of IL-8 via Ras/Raf/ERK or p38 pathway; such protein might also stimulate the Ras GTPase SOS, to induce cell proliferation. The secreted protein JHP0290 is able to induce TNFα transcription, mediated by ERK activation, leading to immunosurveillance escape.
